Dibutyl Phthalate (part 7 of 7)
Rattus norvegicus, Comparative Toxicogenomics Database, MeSH D003993

- [diisobutyl phthalate co-treated with Dibutyl Phthalate co-treated with butylbenzyl phthalate co-treated with Diethylhexyl Phthalate co-treated with diisononyl phthalate] affects germ cell development, in Embryo, Mammalian, Testis (PMID 37788136)
- taxifolin inhibits the reaction [Dibutyl Phthalate affects germ cell development], in Fetus, Testis (PMID 32525071)
- Dibutyl Phthalate affects glucose metabolic process, in Blood (PMID 39631539)
- [Dibutyl Phthalate affects glucose metabolic process] which results in increased abundance of Glucose, in Blood (PMID 39631539)
- Dibutyl Phthalate results in increased glutathione derivative biosynthetic process, in Testis (PMID 25172463)
- Dibutyl Phthalate affects glutathione metabolic process, in Liver (PMID 39631539)
- [Dibutyl Phthalate affects glutathione metabolic process] which results in decreased abundance of Glutathione, in Liver (PMID 39631539)
- Dibutyl Phthalate results in increased glutathione transferase activity, in Liver (PMID 39631539)
- Dibutyl Phthalate affects glycogen metabolic process, in Liver (PMID 39631539)
- [Dibutyl Phthalate affects glycogen metabolic process] which results in decreased abundance of Glycogen, in Liver (PMID 39631539)
- Dibutyl Phthalate results in increased H3K27me3 modified histone binding, in Testis (PMID 24753613)
- [Dibutyl Phthalate results in increased H3K27me3 modified histone binding] which binds to STAR promoter, in Testis (PMID 24753613)
- Dibutyl Phthalate results in increased histone H3-K27 trimethylation, in Leydig Cells (PMID 24753613)
- Dibutyl Phthalate results in increased inflammatory response, in Liver (PMID 33508418)
- [Dietary Fats co-treated with Dibutyl Phthalate] results in increased inflammatory response, in Liver (PMID 33508418)
- Dibutyl Phthalate affects iron ion homeostasis, in Blood (PMID 39631539)
- [Dibutyl Phthalate affects iron ion homeostasis] which results in decreased abundance of Iron, in Blood (PMID 39631539)
- Dibutyl Phthalate affects kidney development, in Kidney (PMID 28415704)
- Dibutyl Phthalate results in increased lactate dehydrogenase activity, in Blood, Serum (PMID 33254669)
- Benzo(a)pyrene promotes the reaction [Dibutyl Phthalate results in increased leukocyte migration involved in inflammatory response], in Liver (PMID 35378083)
- Dibutyl Phthalate promotes the reaction [Benzo(a)pyrene results in increased leukocyte migration involved in inflammatory response], in Liver (PMID 35378083)
- Dibutyl Phthalate results in increased leukocyte migration involved in inflammatory response, in Liver (PMID 35378083)
- Dibutyl Phthalate affects lipid catabolic process, in Fetus, Testis (PMID 32525071)
- Dibutyl Phthalate affects lipid catabolic process, in Liver (PMID 33508418)
- Dibutyl Phthalate affects lipid catabolic process, in Pancreas (PMID 34097988)
- [Dibutyl Phthalate affects lipid catabolic process] which results in increased abundance of Malondialdehyde, in Fetus, Testis (PMID 32525071)
- [Dibutyl Phthalate affects lipid catabolic process] which results in increased abundance of Malondialdehyde, in Liver (PMID 33508418)
- [Dibutyl Phthalate affects lipid catabolic process] which results in increased abundance of Malondialdehyde, in Pancreas (PMID 34097988)
- [Dibutyl Phthalate co-treated with bisphenol A co-treated with Diethylhexyl Phthalate] affects lipid catabolic process, in Pancreas (PMID 34097988)
- [[Dibutyl Phthalate co-treated with bisphenol A co-treated with Diethylhexyl Phthalate] affects lipid catabolic process] which results in increased abundance of Malondialdehyde, in Pancreas (PMID 34097988)
- [Dietary Fats co-treated with Dibutyl Phthalate] affects lipid catabolic process, in Liver (PMID 33508418)
- [[Dietary Fats co-treated with Dibutyl Phthalate] affects lipid catabolic process] which results in increased abundance of Malondialdehyde, in Liver (PMID 33508418)
- taxifolin inhibits the reaction [[Dibutyl Phthalate affects lipid catabolic process] which results in increased abundance of Malondialdehyde], in Fetus, Testis (PMID 32525071)
- Dibutyl Phthalate promotes the reaction [Dietary Fats results in increased lipid droplet formation], in Liver (PMID 33508418)
- Dibutyl Phthalate results in increased lipid droplet formation, in Liver (PMID 33508418)
- Dibutyl Phthalate results in increased lipid oxidation, in Testis (PMID 25172463)
- [Dibutyl Phthalate results in increased lipid oxidation] which results in increased abundance of Lipid Peroxides, in Testis (PMID 25172463)
- [Dibutyl Phthalate results in increased lipid oxidation] which results in increased abundance of Malondialdehyde, in Testis (PMID 25172463)
- Dibutyl Phthalate affects lymphocyte homeostasis, in Blood, Lymphocytes (PMID 39631539)
- [1,1,3,4-tetrahydro-6-(1,2,2,2-tetrafluoro-1-(trifluoromethyl)ethyl)quinazolin-2,4-dione co-treated with Dibutyl Phthalate] results in decreased male genitalia morphogenesis, in Genitalia, Male (PMID 35642937)
- Dibutyl Phthalate results in decreased male genitalia morphogenesis, in Genitalia, Male (PMID 20002220)
- Dibutyl Phthalate affects male gonad development, in Testis (PMID 28067064, 35690178)
- Dibutyl Phthalate results in decreased male gonad development, in Testis (PMID 20002220)
- Dibutyl Phthalate affects male urethra development, in Penis (PMID 35690178)
- Dibutyl Phthalate affects maternal process involved in female pregnancy (PMID 32860865)
- Dibutyl Phthalate affects mitotic cell cycle process, in Kidney, Fibroblasts, Cell Line, Transformed (PMID 28415704)
- Dibutyl Phthalate results in increased negative regulation of angiogenesis, in Genitalia, Male (PMID 38184977)
- Dibutyl Phthalate results in increased negative regulation of cell migration, in Urethra, Epithelial Cells, Cells, Cultured (PMID 32028152)
- Dibutyl Phthalate results in increased negative regulation of cell population proliferation, in Cell Line (PMID 39151608)
- Dibutyl Phthalate results in increased negative regulation of corticosterone secretion, in Blood, Serum (PMID 34864161)
- Dibutyl Phthalate results in increased negative regulation of epithelial to mesenchymal transition, in Urethra, Epithelial Cells, Cells, Cultured (PMID 32028152)
- Dibutyl Phthalate results in increased negative regulation of flagellated sperm motility, in Leydig Cells (PMID 33086118)
- [Dibutyl Phthalate co-treated with Nanotubes, Carbon] results in increased negative regulation of glutathione biosynthetic process, in Blood, Serum (PMID 37967788)
- Dibutyl Phthalate results in increased negative regulation of glutathione biosynthetic process, in Blood, Serum (PMID 37967788)
- Dibutyl Phthalate results in increased negative regulation of glutathione biosynthetic process, in Lung (PMID 33254669)
- Resveratrol inhibits the reaction [Dibutyl Phthalate results in increased negative regulation of glutathione biosynthetic process], in Lung (PMID 33254669)
- [Dibutyl Phthalate co-treated with Streptozocin] results in increased negative regulation of insulin secretion, in Blood (PMID 32810643)
- Dibutyl Phthalate results in increased negative regulation of organ growth, in Testis (PMID 33086118)
- Dibutyl Phthalate results in increased negative regulation of organ growth, in Prostate (PMID 33086118)
- Dibutyl Phthalate results in increased negative regulation of organ growth, in Penis (PMID 33086118)
- Dibutyl Phthalate results in increased negative regulation of organ growth, in Seminal Vesicles (PMID 33086118)
- [Dibutyl Phthalate co-treated with bisphenol A co-treated with Diethylhexyl Phthalate] results in increased negative regulation of superoxide dismutase activity, in Testis (PMID 33348264)
- Dibutyl Phthalate results in increased negative regulation of superoxide dismutase activity, in Lung (PMID 33254669)
- Resveratrol inhibits the reaction [Dibutyl Phthalate results in increased negative regulation of superoxide dismutase activity], in Lung (PMID 33254669)
- Dibutyl Phthalate results in increased negative regulation of testosterone biosynthetic process, in Testis (PMID 33086118)
- [[diisobutyl phthalate co-treated with Dibutyl Phthalate co-treated with butylbenzyl phthalate co-treated with Diethylhexyl Phthalate co-treated with diisononyl phthalate] results in increased negative regulation of testosterone biosynthetic process] which results in decreased abundance of Testosterone, in Embryo, Mammalian, Testis (PMID 37788136)
- Dibutyl Phthalate results in increased negative regulation of testosterone secretion, in Blood, Serum (PMID 32497820)
- Dibutyl Phthalate affects neutrophil homeostasis, in Blood, Neutrophils (PMID 39631539)
- [diisobutyl phthalate co-treated with Dibutyl Phthalate co-treated with butylbenzyl phthalate co-treated with Diethylhexyl Phthalate co-treated with diisononyl phthalate] affects nipple development, in Mammary Glands, Animal (PMID 37788136)
- [4-vinyl-1-cyclohexene dioxide co-treated with Dibutyl Phthalate] affects ovarian follicle development, in Ovarian Follicle (PMID 29969652)
- Dibutyl Phthalate affects ovarian follicle development, in Ovarian Follicle (PMID 29969652)
- [diethyl phthalate co-treated with Diethylhexyl Phthalate co-treated with Dibutyl Phthalate co-treated with diisononyl phthalate co-treated with diisobutyl phthalate co-treated with butylbenzyl phthalate] results in decreased ovarian follicle development, in Ovarian Follicle (PMID 35762964)
- [4-vinyl-1-cyclohexene dioxide co-treated with Dibutyl Phthalate] affects ovulation cycle process, in Vagina (PMID 29969652)
- Dibutyl Phthalate results in increased positive regulation of apoptotic process, in Testis, Germ Cells (PMID 26804720)
- Dibutyl Phthalate results in increased positive regulation of apoptotic process, in Lung (PMID 33254669)
- Dibutyl Phthalate results in increased positive regulation of apoptotic process, in Cell Line (PMID 39151608)
- Dibutyl Phthalate results in increased positive regulation of apoptotic process, in Pancreas, Insulin-Secreting Cells (PMID 32810643)
- fludarabine inhibits the reaction [Dibutyl Phthalate results in increased positive regulation of apoptotic process], in Pancreas, Insulin-Secreting Cells (PMID 32810643)
- Resveratrol inhibits the reaction [Dibutyl Phthalate results in increased positive regulation of apoptotic process], in Lung (PMID 33254669)
- Dibutyl Phthalate results in increased positive regulation of autophagy, in Testis (PMID 26804720)
- Dibutyl Phthalate results in increased positive regulation of autophagy, in Kidney, Cell Line (PMID 30453174)
- [Dibutyl Phthalate results in increased positive regulation of autophagy] which results in decreased expression of TGFB1 protein, in Kidney, Cell Line (PMID 30453174)
- Dibutyl Phthalate results in increased positive regulation of catalase activity, in Testis (PMID 25172463)
- Dibutyl Phthalate results in increased positive regulation of cell death, in Sertoli Cells (PMID 25172463)
- Dibutyl Phthalate results in increased positive regulation of cell death, in Leydig Cells (PMID 25172463)
- Dibutyl Phthalate results in increased positive regulation of cell death, in Testis, Spermatocytes (PMID 25172463)
- Dibutyl Phthalate results in increased positive regulation of eosinophil extravasation, in Lung (PMID 33254669)
- [Nanotubes, Carbon co-treated with Dibutyl Phthalate] results in increased positive regulation of eosinophil extravasation, in Lung, Bronchi, Pulmonary Alveoli (PMID 37967788)
- Resveratrol inhibits the reaction [Dibutyl Phthalate results in increased positive regulation of eosinophil extravasation], in Lung (PMID 33254669)
- Dibutyl Phthalate results in increased positive regulation of epithelial to mesenchymal transition, in Kidney, Cell Line (PMID 30453174)
- SNAI1 protein promotes the reaction [Dibutyl Phthalate results in increased positive regulation of epithelial to mesenchymal transition], in Kidney, Cell Line (PMID 30453174)
- TGFB1 protein promotes the reaction [Dibutyl Phthalate results in increased positive regulation of epithelial to mesenchymal transition], in Kidney, Cell Line (PMID 30453174)
- Dibutyl Phthalate results in increased positive regulation of glucose metabolic process, in Blood (PMID 32810643)
- Streptozocin promotes the reaction [Dibutyl Phthalate results in increased positive regulation of glucose metabolic process], in Blood (PMID 32810643)
- Dibutyl Phthalate results in decreased positive regulation of glutathione peroxidase activity, in Testis (PMID 25172463)
- [Benzo(a)pyrene co-treated with Dibutyl Phthalate] results in increased positive regulation of inflammatory response, in Kidney Tubules (PMID 36592837)
- Dibutyl Phthalate results in increased positive regulation of inflammatory response, in Lung (PMID 33254669)
- [diethyl phthalate co-treated with Diethylhexyl Phthalate co-treated with Dibutyl Phthalate co-treated with diisononyl phthalate co-treated with diisobutyl phthalate co-treated with butylbenzyl phthalate] results in increased positive regulation of inflammatory response, in Prostate (PMID 31199487)
- Dibutyl Phthalate results in increased positive regulation of lipid catabolic process, in Lung (PMID 33254669)
- Resveratrol inhibits the reaction [Dibutyl Phthalate results in increased positive regulation of lipid catabolic process], in Lung (PMID 33254669)
- Dibutyl Phthalate results in increased positive regulation of necrotic cell death, in Testis (PMID 25172463)
- [Nanotubes, Carbon co-treated with Dibutyl Phthalate] results in increased positive regulation of neutrophil extravasation, in Lung, Bronchi, Pulmonary Alveoli (PMID 37967788)
- [Benzo(a)pyrene co-treated with Dibutyl Phthalate] results in increased positive regulation of pyroptosis, in Kidney Tubules, Epithelial Cells (PMID 36592837)
- Ascorbic Acid inhibits the reaction [Dibutyl Phthalate results in increased positive regulation of reactive oxygen species biosynthetic process], in Urethra, Epithelial Cells, Cells, Cultured (PMID 32028152)
- Dibutyl Phthalate results in increased positive regulation of reactive oxygen species biosynthetic process, in Urothelium, Cells, Cultured (PMID 31568847)
- Dibutyl Phthalate results in increased positive regulation of reactive oxygen species biosynthetic process, in Urethra, Epithelial Cells, Cells, Cultured (PMID 32028152)
- Dibutyl Phthalate results in increased positive regulation of reactive oxygen species biosynthetic process, in Kidney, Cell Line (PMID 30453174)
- [Dibutyl Phthalate co-treated with bisphenol A co-treated with Diethylhexyl Phthalate] results in increased positive regulation of response to oxidative stress, in Testis (PMID 33348264)
- [Dibutyl Phthalate co-treated with bisphenol A co-treated with Diethylhexyl Phthalate] results in increased positive regulation of superoxide anion generation, in Testis (PMID 33348264)
- Dibutyl Phthalate results in decreased positive regulation of superoxide dismutase activity, in Testis (PMID 25172463)
- Dibutyl Phthalate results in increased positive regulation of T cell extravasation, in Lung, Bronchi, Pulmonary Alveoli (PMID 37967788)
- Nanotubes, Carbon promotes the reaction [Dibutyl Phthalate results in increased positive regulation of T cell extravasation], in Lung, Bronchi, Pulmonary Alveoli (PMID 37967788)
- Dibutyl Phthalate results in decreased positive regulation of testosterone secretion, in Serum (PMID 26948521, 28341571, 28919491)
- Dibutyl Phthalate results in increased positive regulation of testosterone secretion, in Serum (PMID 26745512)
- RELA affects the reaction [Dibutyl Phthalate results in increased positive regulation of testosterone secretion], in Serum (PMID 26745512)
- VIM affects the reaction [Dibutyl Phthalate results in increased positive regulation of testosterone secretion], in Serum (PMID 26745512)
- Dibutyl Phthalate affects potassium ion homeostasis, in Blood (PMID 39631539)
- [Dibutyl Phthalate affects potassium ion homeostasis] which results in increased abundance of Potassium, in Blood (PMID 39631539)
- Dibutyl Phthalate affects progesterone secretion, in Serum (PMID 30310660)
- [Dibutyl Phthalate affects progesterone secretion] which affects the abundance of Progesterone, in Serum (PMID 30310660)
- pyrrolidine dithiocarbamic acid affects the reaction [[Dibutyl Phthalate affects progesterone secretion] which affects the abundance of Progesterone], in Serum (PMID 30310660)
- Dibutyl Phthalate results in decreased prostate gland morphogenesis, in Prostate (PMID 20002220, 28341571)
- [diethyl phthalate co-treated with Diethylhexyl Phthalate co-treated with Dibutyl Phthalate co-treated with diisononyl phthalate co-treated with diisobutyl phthalate co-treated with butylbenzyl phthalate] results in decreased prostate gland morphogenesis, in Prostate (PMID 31199487)
- Dibutyl Phthalate results in increased protein lipidation involved in autophagosome assembly, in Urothelium, Cells, Cultured (PMID 31568847)
- [Diethylhexyl Phthalate co-treated with Dibutyl Phthalate co-treated with bisphenol A] results in decreased protein oxidation, in Lung (PMID 34793900)
- Ascorbic Acid inhibits the reaction [[Dibutyl Phthalate results in increased reactive oxygen species metabolic process] which results in increased abundance of Reactive Oxygen Species], in Kidney, Fibroblasts, Cell Line, Transformed, Intracellular Space (PMID 28415704)
- Ascorbic Acid inhibits the reaction [[Dibutyl Phthalate results in increased reactive oxygen species metabolic process] which results in increased abundance of Reactive Oxygen Species], in Kidney, Cell Line, Transformed (PMID 28415704)
- Dibutyl Phthalate results in increased reactive oxygen species metabolic process, in Penis (PMID 39461407)
- Dibutyl Phthalate results in increased reactive oxygen species metabolic process, in Urethra, Epithelial Cells, Cells, Cultured (PMID 39461407)
- Dibutyl Phthalate results in increased reactive oxygen species metabolic process, in Kidney, Fibroblasts, Cell Line, Transformed, Intracellular Space (PMID 28415704)
- Dibutyl Phthalate results in increased reactive oxygen species metabolic process, in Kidney, Cell Line, Transformed (PMID 28415704)
- [Dibutyl Phthalate results in increased reactive oxygen species metabolic process] which results in increased abundance of Reactive Oxygen Species, in Penis (PMID 39461407)
- [Dibutyl Phthalate results in increased reactive oxygen species metabolic process] which results in increased abundance of Reactive Oxygen Species, in Urethra, Epithelial Cells, Cells, Cultured (PMID 39461407)
- [Dibutyl Phthalate results in increased reactive oxygen species metabolic process] which results in increased abundance of Reactive Oxygen Species, in Kidney, Fibroblasts, Cell Line, Transformed, Intracellular Space (PMID 28415704)
- [Dibutyl Phthalate results in increased reactive oxygen species metabolic process] which results in increased abundance of Reactive Oxygen Species, in Kidney, Cell Line, Transformed (PMID 28415704)
- necrostatin-1 inhibits the reaction [[Dibutyl Phthalate results in increased reactive oxygen species metabolic process] which results in increased abundance of Reactive Oxygen Species], in Urethra, Epithelial Cells, Cells, Cultured (PMID 39461407)
- Dibutyl Phthalate affects regulation of cell size, in Fetus, Leydig Cells (PMID 32525071)
- taxifolin inhibits the reaction [Dibutyl Phthalate affects regulation of cell size], in Fetus, Leydig Cells (PMID 32525071)
- Dibutyl Phthalate affects regulation of macrophage activation, in Liver (PMID 35378083)
- [Iodine co-treated with Dibutyl Phthalate] affects regulation of thyroid hormone generation, in Serum (PMID 29385629)
- pyrazolanthrone inhibits the reaction [[Iodine co-treated with Dibutyl Phthalate] affects regulation of thyroid hormone generation], in Serum (PMID 29385629)
- 7-methyl-5-(1-((3-(trifluoromethyl)phenyl)acetyl)-2,3-dihydro-1H-indol-5-yl)-7H-pyrrolo(2,3-d)pyrimidin-4-amine promotes the reaction [Dibutyl Phthalate results in increased release of cytochrome c from mitochondria], in Testis, Germ Cells (PMID 30910607)
- Dibutyl Phthalate results in increased release of cytochrome c from mitochondria, in Testis, Germ Cells (PMID 30910607)
- [diisobutyl phthalate co-treated with Dibutyl Phthalate co-treated with butylbenzyl phthalate co-treated with Diethylhexyl Phthalate co-treated with diisononyl phthalate] results in decreased reproductive system development, in Genitalia (PMID 37788136)
- [Methylnitrosourea results in increased response to chemical] results in increased susceptibility to [Diethylhexyl Phthalate co-treated with diethyl phthalate co-treated with Dibutyl Phthalate co-treated with diisobutyl phthalate co-treated with butylbenzyl phthalate co-treated with diisononyl phthalate], in Mammary Glands, Animal (PMID 34428494)
- 4-phenylbutyric acid inhibits the reaction [Dibutyl Phthalate results in increased response to endoplasmic reticulum stress], in Testis, Germ Cells (PMID 26804720)
- Dibutyl Phthalate results in increased response to endoplasmic reticulum stress, in Testis, Germ Cells (PMID 26804720)
- Dibutyl Phthalate results in decreased seminal vesicle morphogenesis, in Seminal Vesicles (PMID 20002220)
- Dibutyl Phthalate affects smooth muscle tissue development, in Penis (PMID 35690178)
- Dibutyl Phthalate affects spermatogenesis, in Embryo, Mammalian, Testis (PMID 28067064)
- Dibutyl Phthalate results in decreased spermatogenesis, in Testis (PMID 25172463, 30934153)
- Dibutyl Phthalate results in decreased spermatogenesis, in Leydig Cells (PMID 33086118)
- Dibutyl Phthalate results in decreased spermatogenesis, in Seminiferous Tubules (PMID 35605887)
- Dibutyl Phthalate results in decreased sperm motility, in Testis (PMID 30934153)
- Dibutyl Phthalate results in decreased stem cell proliferation, in Testis, Stem Cells, Leydig Cells (PMID 24753613)
- [diethyl phthalate co-treated with Diethylhexyl Phthalate co-treated with Dibutyl Phthalate co-treated with diisononyl phthalate co-treated with diisobutyl phthalate co-treated with butylbenzyl phthalate] results in decreased steroid biosynthetic process, in Blood (PMID 35762964)
- Dibutyl Phthalate affects structural constituent of myelin sheath, in Autonomic Pathways, Neurons (PMID 35690178)
- [Diethylhexyl Phthalate co-treated with Dibutyl Phthalate co-treated with bisphenol A] affects superoxide anion generation, in Thymus Gland (PMID 34793900)
- [[Diethylhexyl Phthalate co-treated with Dibutyl Phthalate co-treated with bisphenol A] affects superoxide anion generation] which results in increased abundance of Superoxides, in Thymus Gland (PMID 34793900)
- [Dibutyl Phthalate co-treated with bisphenol A co-treated with Diethylhexyl Phthalate] results in decreased superoxide dismutase activity, in Pancreas (PMID 34097988)
- Dibutyl Phthalate results in decreased superoxide dismutase activity, in Liver (PMID 39631539)
- [Diethylhexyl Phthalate co-treated with Dibutyl Phthalate co-treated with bisphenol A] results in decreased superoxide dismutase activity, in Lung (PMID 34793900)
- Dibutyl Phthalate affects testosterone biosynthetic process, in Fetus, Serum (PMID 32525071)
- Dibutyl Phthalate affects testosterone biosynthetic process, in Fetus, Testis (PMID 33983380)
- Dibutyl Phthalate affects testosterone biosynthetic process, in Serum (PMID 35690178)
- Dibutyl Phthalate affects testosterone biosynthetic process, in Testis (PMID 24753613)
- [Dibutyl Phthalate affects testosterone biosynthetic process] which results in decreased abundance of Testosterone, in Fetus, Serum (PMID 32525071)
- [Dibutyl Phthalate affects testosterone biosynthetic process] which results in decreased abundance of Testosterone, in Fetus, Testis (PMID 33983380)
- [Dibutyl Phthalate affects testosterone biosynthetic process] which results in decreased abundance of Testosterone, in Serum (PMID 35690178)
- [Dibutyl Phthalate affects testosterone biosynthetic process] which results in decreased abundance of Testosterone, in Testis (PMID 24753613)
- Dibutyl Phthalate results in decreased testosterone biosynthetic process, in Testis (PMID 26706031)
- Dibutyl Phthalate results in decreased testosterone biosynthetic process, in Serum (PMID 30053495)
- taxifolin inhibits the reaction [[Dibutyl Phthalate affects testosterone biosynthetic process] which results in decreased abundance of Testosterone], in Fetus, Serum (PMID 32525071)
- Dibutyl Phthalate results in decreased testosterone secretion, in Testis (PMID 28528174)
- [diethyl phthalate co-treated with Diethylhexyl Phthalate co-treated with Dibutyl Phthalate co-treated with diisononyl phthalate co-treated with diisobutyl phthalate co-treated with butylbenzyl phthalate] results in decreased testosterone secretion, in Plasma (PMID 31199487)
- Dibutyl Phthalate results in decreased thyroid hormone generation, in Serum (PMID 31979393)
- Dibutyl Phthalate results in increased triglyceride biosynthetic process, in Serum (PMID 31979393)
- Dibutyl Phthalate affects triglyceride metabolic process, in Serum (PMID 33508418)
- [Dibutyl Phthalate affects triglyceride metabolic process] which results in increased abundance of Triglycerides, in Serum (PMID 33508418)
- Dibutyl Phthalate promotes the reaction [[Dietary Fats affects triglyceride metabolic process] which results in increased abundance of Triglycerides], in Serum (PMID 33508418)
